Mitochondrial immune response to SARS-CoV-2
Homo sapiens pathway, WikiPathways WP5038
Classified as: COVID-19; immune response pathway; disease pathway; severe acute respiratory syndrome

Mitochondrial immune response to a SARS-CoV-2 infection, explaining the role of various virus proteins.

Steps of the pathway:
- extracellular region -| ACE2
- ACE2 binds S1 [extracellular region] (ACE2 binds to S1 subunit, to promote viral uptake and fusion at the cellular membrane; PMID 33116300)
- ACE2 modifies [Fusion]
- S1 [extracellular region] is linked to [Endocytosis] [vesicle] (stimulated by CTSL; PMID 32818486, 33116300)
- cGAS -> cGAMP (PMID 33015593)
- cGAMP stimulates TMEM173 (STING1) (PMID 33015593)
- TMEM173 (STING1) stimulates TBK1 (PMID 33015593)
- TMPRSS2 (LOC124905021) cleaves S2 [extracellular region] (TMPRSS2 activates the S protein by proteolytic cleavage of the site between S2 and S1; PMID 33116300)
- Renin cleaves AGT
- AGT => angiotensin I (PMID 32818486, 32464637)
- angiotensin I => angiotensin-(1-9) (catalysed by ACE2; PMID 32818486, 32464637)
- angiotensin I => angiotensin II (modified by ACE; PMID 32818486)
- angiotensin-(1-9) => angiotensin (1-7) (catalysed by ACE; PMID 32464637)
- angiotensin (1-7) binds MAS1 (MAS1L) (PMID 32464637)
- angiotensin II => angiotensin (1-7) (catalysed by ACE2; PMID 32464637)
- angiotensin II binds AGTR2 (PMID 32464637)
- angiotensin II binds AGTR1 (PMID 32464637)
- angiotensin II stimulates NOX1 (PMID 33106987)
- angiotensin II -> TMEM173 (STING1) (Enhanced STING synthesis following excess of angiotensin II accumulation on cell membrane, secondary to the ACE1/2 imbalance due to SARS-CoV-2; PMID 32574107)
- AGTR1 stimulates [Fusion] (Induces viral uptake via ACE2; PMID 32464637)
- NOX1 -> ROS [mitochondria] (PMID 33106987)
- ROS [mitochondria] -> (NFKB1, NFKB2) (PMID 21187859)
- ROS [mitochondria] -> [Oxidative Stress Induced Senescence] (dashed line)
- TICAM1 stimulates IRF3
- dsRNA binds DDX58 (RIGI):IFIH1 complex
- DDX58 (RIGI):IFIH1 complex stimulates MAVS [mitochondria] (PMID 32995797, 17451827)
- IFIH1 stimulates TMEM173 (STING1)
- PLpro (9b) -| IRF3 {P} (Suppression of IRF responses by inhibiting IRF3 phosporylation; PMID 33015593, 32726803)
- nsp2 (rep) -> PHB (PHB1):PHB2 complex (Inhibiting PHB1/2, blocking mitochondrial biogenesis; PMID 32699849)
- PHB (PHB1):PHB2 complex => TRAF6:TRAF3:MAVS:TOMM70 complex
- nsp13 -> TBK1 (Interaction with NDUFAF2, CYB5R3 and CYB5B; PMID 32353859)
- orf9b -| TOMM70 [mitochondria] (PMID 32728199, 32353859)
- TOMM70 [mitochondria] binds HSP90 (HSP90AA1):IRF3:TBK1 complex (PMID 33019591)
- HSP90 (HSP90AA1):IRF3:TBK1 complex modifies (IRF3 {P}, IRF7 {P}) (inhibited by nsp6; with IKBKE; PMID 33019591, 21597473, 32979938)
- (IRF3 {P}, IRF7 {P}) => IFN-I (IFN1@) (catalysed by SARS-CoV-2, cell; PMID 33937724, 21597473)
- orf6 -| (IRF3 {P}, IRF7 {P}) (Inhibits IRF3 nuclear translocation; PMID 32979938)
- TRAF6 [mitochondria] stimulates (NFKB1, NFKB2) (PMID 33015593)
- nsp7 (rep) [mitochondria] -> NDUFAF1 [mitochondria] (Interaction with NDUFAF2, CYB5R3 and CYB5B; PMID 32353859)
- orf9c -> NLRX1 [mitochondria] (PMID 32353859)
- orf9c -> ACAD9:NDUFAF1:ECSIT:NDUFB9 complex (Interacts with NDUFB9, NDUFAF1, ACAD9 and ECSIT in OXPHOS Complex I.; PMID 32353859)
- orf9c -> BCS1L [mitochondria] (Strong interaction with BCS1L, a chaperone protein involved in complex III assembly.; PMID 32353859, 32839770)
- NLRX1 [mitochondria] -| TMEM173 (STING1) (PMID 32574107)
- NLRX1 [mitochondria] -> [Interleukin-1 Induced Activation of NF-kappa-B]
- NLRX1 [mitochondria] stimulates [Autophagy] (PMID 23321557)
- NLRX1 [mitochondria] -| MAVS [mitochondria] (PMID 21703540, 28956771)
- NLRX1 [mitochondria] -> [Electron Transport Chain (OXPHOS)] [mitochondria] (PMID 19692591)
- [Electron Transport Chain (OXPHOS)] [mitochondria] -> ROS [mitochondria] (PMID 31115493)
- ACAD9:NDUFAF1:ECSIT:NDUFB9 complex is linked to [Electron Transport Chain (OXPHOS)] [mitochondria]
- BCS1L [mitochondria] is linked to [Mitochondrial CIII assembly] [mitochondria]
- [Mitochondrial CIII assembly] [mitochondria] -> [Electron Transport Chain (OXPHOS)] [mitochondria] (Complex III is used in Electron Transport Chain)

Also drawn, without a connecting line: TLR3 [vesicle]; TLR7

Gene products (44): AGTR2, MAS1L, NOX1, AGTR1, CGAS, ACAD9, HSP90AA1, NFKB1, RIGI, IFIH1, NDUFAF1, BCS1L, ECSIT, NDUFB9, IKBKE, CTSL, IRF3, NFKB2, TBK1, NLRX1, rep, LOC124905021, ACE, REN, N, S, E, M, ACE2, IFN1@, STING1, TLR3, TICAM1, 6, nsp6, 9b, TRAF6, TRAF3, MAVS, TOMM70, PHB1, PHB2, TLR7, IRF7

Small molecules: cGAMP, ROS, angiotensin-(1-9), angiotensin II, angiotensin I, AGT, angiotensin (1-7)

Linked pathways: SARS-CoV-2 Angiotensin Pathway; Electron Transport Chain (OXPHOS); Autophagy; Mitochondrial CIII assembly; Interleukin-1 Induced Activation of NF-kappa-B; Endocytosis; Fusion; Innate Immune Response; Oxidative Stress Induced Senescence
Diagram labels: Vessicle; Viral RNA
Notes on components:
- angiotensin II: ang II accumulation
- orf9b: promotes mitochondrial fusion
- nsp2 (rep): impairs intra- cellular signaling and mitochondrial biogenesis
References:
- Frieman M et al. (2008) SARS coronavirus and innate immunity. Virus Res. PMID 17451827
- Li Y et al. (2020) SARS-CoV-2 induces double-stranded RNA-mediated innate immune responses in respiratory epithelial derived cells and cardiomyocytes. bioRxiv. PMID 32995797
- Shin D et al. (2020) Papain-like protease regulates SARS-CoV-2 viral spread and innate immunity. Nature. PMID 32726803
- West AP et al. (2011) Mitochondria in innate immune responses. Nat Rev Immunol. PMID 21597473
- Tong Meng et al. (2020) The insert sequence in SARS-CoV-2 enhances spike protein cleavage by TMPRSS https://doi.org/10.1101/2020.02.08.926006. DOI 10.1101/2020.02.08.926006
- Burtscher J et al. (2020) Mitochondria: In the Cross Fire of SARS-CoV-2 and Immunity. iScience. PMID 33015593
- Kreimendahl S et al. (2020) The Mitochondrial Outer Membrane Protein Tom70-Mediator in Protein Traffic, Membrane Contact Sites and Innate Immunity. Int J Mol Sci. PMID 33019591
- V'kovski P et al. . PMID 33116300
- Morgan MJ et al. (2011) Crosstalk of reactive oxygen species and NF-κB signaling. Cell Res. PMID 21187859
- Offringa A et al. The mechanistic overview of SARS-CoV-2 using angiotensin-converting enzyme 2 to enter the cell for replication: possible treatment options related to the renin-angiotensin system. . PMID 32464637
- Arinjay Banerjee et al. (2020) Experimental and natural evidence of SARS-CoV-2 infection-induced activation of type I interferon responses https://doi.org/10.1101/2020.06.18.158154. PMID 33937724
- Zhao RZ et al. (2019) Mitochondrial electron transport chain, ROS generation and uncoupling (Review). Int J Mol Med. PMID 31115493
- Allen IC et al. (2011) NLRX1 protein attenuates inflammatory responses to infection by interfering with the RIG-I-MAVS and TRAF6-NF-κB signaling pathways. Immunity. PMID 21703540
- Lei Y et al. (2013) The NLR protein, NLRX1, and its partner, TUFM, reduce type I interferon, and enhance autophagy. Autophagy. PMID 23321557
- Xia H et al. (2020) Evasion of Type I Interferon by SARS-CoV-2. Cell Rep. PMID 32979938
- Schmoldt A et al. (1975) Inhibitory effect of parathion on the photosynthetic electron transport system in isolated spinach chloroplasts. Bull Environ Contam Toxicol. PMID 28956771
- Berthelot JM et al. (2020) Kawasaki-like diseases and thrombotic coagulopathy in COVID-19: delayed over-activation of the STING pathway? Emerg Microbes Infect. PMID 32574107
- Gordon DE et al. (2020) A SARS-CoV-2 protein interaction map reveals targets for drug repurposing. Nature. PMID 32353859
- Dominguez Andres A et al. (2020) SARS-CoV-2 ORF9c Is a Membrane-Associated Protein that Suppresses Antiviral Responses in Cells. bioRxiv. PMID 32839770
- Davies JP et al. (2020) Comparative multiplexed interactomics of SARS-CoV-2 and homologous coronavirus non-structural proteins identifies unique and shared host-cell dependencies. bioRxiv. PMID 32699849
- Arnoult D et al. (2009) An N-terminal addressing sequence targets NLRX1 to the mitochondrial matrix. J Cell Sci. PMID 19692591
- Jiang HW et al. (2020) SARS-CoV-2 Orf9b suppresses type I interferon responses by targeting TOM70. Cell Mol Immunol. PMID 32728199
- Suhail S et al. (2020) Role of Oxidative Stress on SARS-CoV (SARS) and SARS-CoV-2 (COVID-19) Infection: A Review. Protein J. PMID 33106987
- Robinson EL et al. (2020) Genes encoding ACE2, TMPRSS2 and related proteins mediating SARS-CoV-2 viral entry are upregulated with age in human cardiomyocytes. J Mol Cell Cardiol. PMID 32818486